Pathway figure: Biological actions of isoprenoids and cholesterol
Paper: Isoprenoids as mediators of the biological effects of statins. James K. Liao. J Clin Invest. 2002 Aug 1;110(3):285-288. PMC151100, F1

Caption: Biological actions of isoprenoids and cholesterol. This diagram of the cholesterol biosynthesis pathway shows the effects of inhibition of HMG-CoA reductase by statins. Decrease in isoprenylation of signaling molecules such as Ras, Rho, and Rac leads to modulation of various signaling pathways. BMP-2, bone morphogenetic protein-2; eNOS, endothelial nitric oxide synthase; t-PA, tissue-type plasminogen activator; ET-1, endothelin-1; PAI-1, plasminogen activator inhibitor-1.
